Dysregulation of TGFB/BMP signaling in CCM
The Roles of TGF-β Signaling in Cerebrovascular Diseases. Yizhe Zhang, et al. Front Cell Dev Biol. 2020;8:567682. PMC7530326, FIGURE 2

Dysregulation of TGF-β/BMP signaling in CCM. Mutant CCM release the inhibition of MEEK3/ERK pathway, which trigger the expression of KLF2/4. KLF2/4 subsequently suppress the expression of endothelial markers and induce the expression of EndMT-related molecules. KLF4 could also transcriptionally upregulate BMP6 to active TGF-β/BMP cascades in ECs. Besides, activation of TLR4 associated with CD14 by Gram-negative bacteria and lipopolysaccharide injection could increase the expression of Klf2/4 and promote CCM formation.

Automatic matches of the figure's words to Homo sapiens gene names (unchecked): TLR4, CD14, SMAD4, BMP6, KLF2, KLF4, CD44
